CTLH complex, submodule of the IFT/lebercilin complex
Homo sapiens, CORUM

The CTLH complex is a distinct submodule of the IFT/lebercilin protein complex. (PMID: 24563533)

Synonyms: C-terminal to LisH complex
Functions: ubiquitin-dependent protein catabolic process; ubiquitin binding
Cell line: HEK293-T cells
Purification: affinity chromatography technology; mass spectrometry studies of complexes
Reference: PMID 24563533

Subunits (12):
- GID8 (GID complex subunit 8 homolog): Glucose-induced degradation protein 8 homolog
- HTRA2 (HtrA serine peptidase 2): Serine protease HTRA2, mitochondrial
- RANBP9 (RAN binding protein 9): Ran-binding protein 9
- ARMC8 (armadillo repeat containing 8): Armadillo repeat-containing protein 8
- RANBP10 (RAN binding protein 10): Ran-binding protein 10
- RMND5A (required for meiotic nuclear division 5 homolog A): E3 ubiquitin-protein transferase RMND5A
- WDR26 (WD repeat domain 26): WD repeat-containing protein 26
- MAEA (macrophage erythroblast attacher, E3 ubiquitin ligase): E3 ubiquitin-protein transferase MAEA
- PGAM5 (PGAM family member 5, mitochondrial serine/threonine protein phosphatase): Serine/threonine-protein phosphatase PGAM5, mitochondrial
- GID4 (GID complex subunit 4 homolog): Glucose-induced degradation protein 4 homolog
- YPEL5 (yippee like 5): Protein yippee-like 5
- MKLN1 (muskelin 1): Muskelin
